benzene/toluene/chlorobenzene dioxygenase ferredoxin reductase component
KEGG ortholog K18090
Symbol: todA, tcbAd
EC: 1.18.1.3, 1.18.1.-

[Reactions catalysed]
  Benzene + Oxygen + NADH + H+ <=> cis-1,2-Dihydrobenzene-1,2-diol + NAD+ (R03543)
  Toluene + Oxygen + NADH + H+ <=> Toluene-cis-dihydrodiol + NAD+ (R03559)
  1,4-Dichlorobenzene + Oxygen + NADH + H+ <=> 3,6-Dichloro-cis-1,2-dihydroxycyclohexa-3,5-diene + NAD+ (R05429)
  1,2,4-Trichlorobenzene + NADH + H+ + Oxygen <=> 3,4,6-Trichloro-cis-1,2-dihydroxycyclohexa-3,5-diene + NAD+ (R06831)
  Chlorobenzene + Oxygen + NADH + H+ <=> 3-Chloro-cis-1,2-dihydroxycyclohexa-3,5-diene + NAD+ (R06856)
  Trichloroethene + Oxygen + H2O + NADH + H+ <=> Glyoxylate + 3 Hydrochloric acid + NAD+ (R09151)
  Trichloroethene + Oxygen + 2 H2O + NADH + H+ <=> 2 Formate + 3 Hydrochloric acid + NAD+ (R09152)

[Pathways]
  Chlorocyclohexane and chlorobenzene degradation (map00361)
  Benzoate degradation (map00362)
  Toluene degradation (map00623)
  Chloroalkane and chloroalkene degradation (map00625)
  Metabolic pathways (map01100)
  Microbial metabolism in diverse environments (map01120)
  Degradation of aromatic compounds (map01220)

[Modules]
  Benzene/toluene degradation, benzene => catechol / toluene => 3-methylcatechol (M00547)

[Functional classification]
  Enzymes > 1. Oxidoreductases > 1.18  Acting on iron-sulfur proteins as donors > 1.18.1  With NAD+ or NADP+ as acceptor > 1.18.1.3  ferredoxin---NAD+ reductase
  Dioxygenases [br01602.html] > Dioxygenases in aromatic ring cleavage

[Cross-references]
  COG: COG0446
  GO: 0008860

[References]
  Werlen C et al. The broad substrate chlorobenzene dioxygenase and cis-chlorobenzene dihydrodiol dehydrogenase of Pseudomonas sp. strain P51 are linked evolutionarily to the enzymes for benzene and toluene degradation. J Biol Chem 271:4009-16 (1996) PMID:8626733
